ptpn9a (ZFIN:ZDB-GENE-101027-1)
GO-CAM causal activity model. Organism: Danio rerio.

Annotated activities:
- ptpn9a acts causally upstream of or within erythrocyte maturation [mutant phenotype: PMID 24727614]
- ptpn9a acts causally upstream of or within primitive hemopoiesis [mutant phenotype: PMID 24727614]
- ptpn9a acts causally upstream of or within myeloid cell development [mutant phenotype: PMID 24727614]
- ptpn9a acts causally upstream of or within erythrocyte development [mutant phenotype: PMID 24727614]